MNXR204911: reaction in the MetaNetX namespace

Reaction: acetyl-CoA + Ganglioside GD3 (d18:1/12:0) = 9-O-Acetyl-GD3 + CoA
Not balanced or not checked.
Compounds:
- acetyl-CoA (MNXM1104266; chebi:57288), C23H34N7O17P3S, charge -4, SMILES CC(=O)SCCNC(=O)CCNC(=O)[C@H](O)C(C)(C)COP(=O)([O-])OP(=O)([O-])OC[C@H]1O[C@@H](N2C=NC3=C2N=CN=C3N)[C@H](O)[C@@H]1OP(=O)([O-])[O-]
- Ganglioside GD3 (d18:1/12:0) (MNXM1371867; hmdb:HMDB0004911), C64H113N3O29, charge 0, SMILES CCCCCCCCCCCCC/C=C/[C@@H](O)[C@H](CO[C@@H]1O[C@H](CO)[C@@H](O[C@@H]2O[C@H](CO)[C@H](O)[C@H](O[C@]3(C(=O)O)C[C@H](O)[C@@H](NC(C)=O)C([C@H](O)[C@@H](CO)O[C@]4(C(=O)O)C[C@H](O)[C@@H](NC(C)=O)C([C@H](O)[C@H](O)CO)O4)O3)[C@H]2O)[C@H](O)C1O)NC(=O)CCCCCCCCCCC
- 9-O-Acetyl-GD3 (MNXM1507844; hmdb:HMDB0247605), C56H95N3O30, charge 0, SMILES CCCCCCCCCCCCCC=CC(O)C(COC1OC(CO)C(OC2OC(CO)C(O)C(OC3(C(=O)O)CC(O)C(NC(C)=O)C(C(O)C(CO)OC4(C(=O)O)CC(O)C(NC(C)=O)C(C(O)C(O)COC(C)=O)O4)O3)C2O)C(O)C1O)NC(C)=O
- CoA (MNXM727276; chebi:57287), C21H32N7O16P3S, charge -4, SMILES CC(C)(COP(=O)([O-])OP(=O)([O-])OC[C@H]1O[C@@H](N2C=NC3=C2N=CN=C3N)[C@H](O)[C@@H]1OP(=O)([O-])[O-])[C@@H](O)C(=O)NCCC(=O)NCCS

The same reaction in each source database:
- VMH GAO1: Acetyl-CoA + GD3 => Coenzyme A + 9-O-Acetylated GD3
- VMH GAO1g: Acetyl-CoA + GD3 => Coenzyme A + 9-O-Acetylated GD3
